Organism: Homo sapiens
Source: CORUM
Cell line: RPE-1 cells
Purification: coimmunoprecipitation; fluorescence microscopy
Reference: PMID 15337773

Subunits (5):
- PKD2 (polycystin 2, transient receptor potential cation channel): Polycystin-2
- IFT57 (intraflagellar transport 57): Intraflagellar transport protein 57 homolog
- PCNT (pericentrin): Pericentrin
- IFT88 (intraflagellar transport 88): Intraflagellar transport protein 88 homolog
- IFT20 (intraflagellar transport 20): Intraflagellar transport protein 20 homolog

Complex: Pericentrin complex
The Pcnt antibodies used in the study recognize both small, Pcnt A and large, Pcnt B isoforms.
Functions: ciliary basal body; cilium assembly
